RHEA:48348: a uridine in RNA = a pseudouridine in RNA

Left side:
- a uridine in RNA: GENERIC:12068; reactive part UMP residue (CHEBI:65315)
Right side:
- a pseudouridine in RNA: GENERIC:12069; reactive part psi-uridine residue (CHEBI:65314)
Reaction SMILES (left to right): *O[C@H]1[C@@H](O)[C@H](N2C=CC(=O)NC2=O)O[C@@H]1COP(*)(=O)[O-]>>*O[C@H]1[C@@H](O)[C@H](C2=CNC(=O)NC2=O)O[C@@H]1COP(*)(=O)[O-]
Status: approved, chemically balanced.
Gene Ontology function: GO:0009982 pseudouridine synthase activity
General form of 4 reaction(s):
- uridine in snRNA = pseudouridine in snRNA (RHEA:51124)
- a uridine in rRNA = a pseudouridine in rRNA (RHEA:54568)
- a uridine in tRNA = a pseudouridine in tRNA (RHEA:54572)
- a uridine in mRNA = a pseudouridine in mRNA (RHEA:56644)

Enzymes curated in Swiss-Prot (61 proteins, 29 organisms):
- Aquifex aeolicus (strain VF5): aq_554, Uncharacterized RNA pseudouridine synthase aq_554 (O66829); aq_1464, Uncharacterized RNA pseudouridine synthase aq_1464 (O67444); aq_1758, Uncharacterized RNA pseudouridine synthase aq_1758 (O67638)
- Arabidopsis thaliana (Mouse-ear cress): At1g76050, RNA pseudouridine synthase 2, chloroplastic (Q3ECD0); At3g52260, RNA pseudouridine synthase 5 (Q5M721); At1g78910, RNA pseudouridine synthase 3, mitochondrial (Q5XET6); At1g56345, RNA pseudouridine synthase 1 (Q7XA65); CBF5, H/ACA ribonucleoprotein complex subunit 4 (Q9LD90); At3g19440, RNA pseudouridine synthase 4, mitochondrial (Q9LT72); At5g51140, RNA pseudouridine synthase 7 (Q9LU60); At4g21770, RNA pseudouridine synthase 6, chloroplastic (Q9SVS0)
- Bacillus subtilis (strain 168): yjbO, Uncharacterized RNA pseudouridine synthase YjbO (O31613); ytzG, Uncharacterized RNA pseudouridine synthase YtzG (O32068); yhcT, Uncharacterized RNA pseudouridine synthase YhcT (P54604); ylyB, Uncharacterized RNA pseudouridine synthase YlyB (Q45480)
- Borreliella burgdorferi (strain ATCC 35210 / DSM 4680 / CIP 102532 / B31) (Borrelia burgdorferi): BB_0129, Uncharacterized RNA pseudouridine synthase BB_0129 (O51155)
- Caenorhabditis briggsae: CBG18316, Putative H/ACA ribonucleoprotein complex subunit 4 (Q60YA8)
- Caenorhabditis elegans: dkc-1, Putative H/ACA ribonucleoprotein complex subunit 4 (O17919)
- Chlorobaculum parvum (strain DSM 263 / NCIMB 8327) (Chlorobium vibrioforme subsp. thiosulfatophilum): Cpar_0723, Uncharacterized RNA pseudouridine synthase Cpar_0723 (O50310)
- Chloroflexus aurantiacus (strain ATCC 29366 / DSM 635 / J-10-fl): Caur_0901, Uncharacterized RNA pseudouridine synthase Caur_0901 (Q45826)
- Dictyostelium discoideum (Social amoeba): nola4, Probable H/ACA ribonucleoprotein complex subunit 4 (Q54T81)
- Drosophila melanogaster (Fruit fly): Nop60B, H/ACA ribonucleoprotein complex subunit 4 (O44081)
- Haemophilus influenzae (strain ATCC 51907 / DSM 11121 / KW20 / Rd): HI_0042, Uncharacterized RNA pseudouridine synthase HI_0042 (P43930)
- Helicobacter pylori (strain ATCC 700392 / 26695) (Campylobacter pylori): HP_0347, Uncharacterized RNA pseudouridine synthase HP_0347 (O25114); HP_0745, Uncharacterized RNA pseudouridine synthase HP_0745 (O25441); HP_0956, Uncharacterized RNA pseudouridine synthase HP_0956 (O25610); HP_1459, Uncharacterized RNA pseudouridine synthase HP_1459 (P55986)
- Helicobacter pylori (strain J99 / ATCC 700824) (Campylobacter pylori J99): jhp_1352, Uncharacterized RNA pseudouridine synthase jhp_1352 (Q9ZJG0); jhp_0890, Uncharacterized RNA pseudouridine synthase jhp_0890 (Q9ZKP5); jhp_0682, Uncharacterized RNA pseudouridine synthase jhp_0682 (Q9ZL98); jhp_0321, Uncharacterized RNA pseudouridine synthase jhp_0321 (Q9ZMA1)
- Mycobacterium bovis (strain ATCC BAA-935 / AF2122/97): BQ2027_MB1567, Uncharacterized RNA pseudouridine synthase Mb1567 (P0A5T3); BQ2027_MB1738, Uncharacterized RNA pseudouridine synthase Mb1738 (P65843)
- Mycobacterium leprae (strain TN): ML1370, Uncharacterized RNA pseudouridine synthase ML1370 (O05668)
- Mycobacterium tuberculosis (strain ATCC 25618 / H37Rv): Rv1711, Uncharacterized RNA pseudouridine synthase Rv1711 (P9WHQ1); Rv1540, Uncharacterized RNA pseudouridine synthase Rv1540 (P9WHQ3)
- Mycobacterium tuberculosis (strain CDC 1551 / Oshkosh): MT1751.1, Uncharacterized RNA pseudouridine synthase MT1751.1 (P9WHQ0); MT1592, Uncharacterized RNA pseudouridine synthase MT1592 (P9WHQ2)
- Mycoplasma capricolum subsp. capricolum (strain California kid / ATCC 27343 / NCTC 10154): MCAP_0714, Uncharacterized RNA pseudouridine synthase MCAP_0714 (P45614)
- Mycoplasmoides genitalium (strain ATCC 33530 / DSM 19775 / NCTC 10195 / G37) (Mycoplasma genitalium): MG209, Uncharacterized RNA pseudouridine synthase MG209 (P47451); MG370, Uncharacterized RNA pseudouridine synthase MG370 (P47610)
- Mycoplasmoides pneumoniae (strain ATCC 29342 / M129 / Subtype 1) (Mycoplasma pneumoniae): MPN_548, Uncharacterized RNA pseudouridine synthase MG370 homolog (P75230); MPN_292, Uncharacterized RNA pseudouridine synthase MG209 homolog (P75485)
- Oryza sativa subsp. japonica (Rice): Os07g0660400, RNA pseudouridine synthase 6, chloroplastic (A3BN26); Os03g0288500, RNA pseudouridine synthase 5 (Q0DST9); Os02g0512300, RNA pseudouridine synthase 7 (Q0E0Y3); Os08g0520100, RNA pseudouridine synthase 3, mitochondrial (Q0J4D4); Os12g0560500, RNA pseudouridine synthase 1 (Q2QNM3); Os06g0717400, RNA pseudouridine synthase 2, chloroplastic (Q5Z8P2); Os09g0103500, RNA pseudouridine synthase 4, mitochondrial (Q69K07)
- Rickettsia bellii (strain RML369-C): RBE_0321, Uncharacterized RNA pseudouridine synthase RBE_0321 (Q1RJR2)
- Rickettsia conorii (strain ATCC VR-613 / Malish 7): RC0807, Uncharacterized RNA pseudouridine synthase RC0807 (Q92HG4)
- Rickettsia felis (strain ATCC VR-1525 / URRWXCal2) (Rickettsia azadi): RF_0863, Uncharacterized RNA pseudouridine synthase RF_0863 (Q4UL59)
- Rickettsia prowazekii (strain Madrid E): RP544, Uncharacterized RNA pseudouridine synthase RP544 (Q9ZD06)
- Rickettsia typhi (strain ATCC VR-144 / Wilmington): RT0532, Uncharacterized RNA pseudouridine synthase RT0532 (Q68WJ1)
- Schizosaccharomyces pombe (strain 972 / ATCC 24843) (Fission yeast): SPAC18B11.02c, Pseudouridylate synthase C18B11.02c (Q09709; by similarity)
- Synechocystis sp. (strain ATCC 27184 / PCC 6803 / Kazusa): slr0612, Uncharacterized RNA pseudouridine synthase slr0612 (P72581); slr1592, Uncharacterized RNA pseudouridine synthase slr1592 (P72970); slr1629, Uncharacterized RNA pseudouridine synthase slr1629 (P74346); slr0361, Uncharacterized RNA pseudouridine synthase slr0361 (Q55578)
- Zymomonas mobilis subsp. mobilis (strain ATCC 31821 / ZM4 / CP4): ZMO0505, Uncharacterized RNA pseudouridine synthase ZMO0505 (O66114)
